A KEGG ortholog group

Functional classification
* KEGG Orthology (KO) > Not Included in Pathway or Brite > Unclassified: signaling and cellular processes > Transport

The ortholog described above: citrate-Mg2+:H+ or citrate-Ca2+:H+ symporter, CitMHS family
KEGG ortholog K03300
Symbol: TC.CITMHS

Genes in model organisms
* Bacillus subtilis subsp. subtilis 168: yraO, citH
* Pseudomonas aeruginosa PAO1: PA5468

Cross-references
* COG: COG2851
* TC: 2.A.11
